Rps6kb2 (MGI:MGI:1927343)
GO-CAM causal activity model. Organism: Mus musculus.

Annotated activities:
- Rps6kb2 acts causally upstream of or within negative regulation of insulin receptor signaling pathway [PMID 15249583]
- Rps6kb2 acts causally upstream of or within protein phosphorylation [PMID 15249583]
- Rps6kb2 has protein kinase activity; input Irs1 [PMID 15249583]